MNXR120789: reaction in the MetaNetX namespace

Reaction: a holo-[(phenol)carboxyphthiodiolenone synthase] (MNXM162570) + C35-phenolcarboxyphthiodiolenone (MNXM164641) + H(+) (MNXM1) = O-(S-C35-(phenol)carboxyphthiodiolenoneylpantetheine-4'-phosphoryl)-L-serine residue (MNXM164642) + H2O (WATER)
Mass and charge balanced.
EC numbers: 3.1.2.M1

The same reaction in each source database:
- MetaCyc RXN-17261: a C35-phenolcarboxyphthiodiolenone-[(phenol)carboxyphthiodiolenone synthase] + H2O => C35-phenolcarboxyphthiodiolenone + a holo-[(phenol)carboxyphthiodiolenone synthase] + H+
